N(4)-acetylcytidine(34) in elongator tRNA(Met) (cpd42068) in ModelSEED biochemistry

Formed in:
- H2O + ATP + Acetyl-CoA + cytidine(34) in elongator tRNA(Met) <=> ADP + Phosphate + CoA + H+ + N(4)-acetylcytidine(34) in elongator tRNA(Met) (rxn51794)
- Acetyl adenylate + cytidine(34) in elongator tRNA(Met) <=> AMP + H+ + N(4)-acetylcytidine(34) in elongator tRNA(Met) (rxn54417)
- ATP + Acetate + cytidine(34) in elongator tRNA(Met) <=> PPi + AMP + N(4)-acetylcytidine(34) in elongator tRNA(Met) (rxn54418)